Subunit: PARK7
Organism: Homo sapiens

Complexes listed under this subunit:
1. DJ-1-SNCA complex, high molecular weight complex: SNCA, PARK7 [CORUM, Compleat; PMID 15935068]
2. PARK7 x8 [PDB; PDB:1pdw, PDB:3bwe, PDB:1ucf, PDB:2or3, PDB:1pe0, PDB:2r1t, PDB:2r1u, PDB:3sf8]